Organism: Shigella boydii serotype 18 (strain CDC 3083-94 / BS512)

Sub-pathway: CO(2) and formate from oxalate
Step 1 of 2: Formyl-CoA:oxalate CoA-transferase, gene frc (SbBS512_E2743), UniProt B2TWX3, EC 2.8.3.16
  formyl-CoA + oxalate = oxalyl-CoA + formate [RHEA:16545]
  Function: Involved in the catabolism of oxalate and in the adapatation to low pH via the induction of the oxalate-dependent acid tolerance response (ATR). Catalyzes the transfer of the CoA moiety from formyl-CoA to oxalate (By similarity).
  Evidence for the pathway: by sequence model

Pathway: oxalate degradation (metabolic intermediate degradation) in Shigella boydii serotype 18 (strain CDC 3083-94 / BS512).
